MNXR174959: oligopeptide-transporting ATPase

Reaction: H(+) (MNXM1) [side 1] + ADP (MNXM40333) [side 1] + L-methionyl-L-alanine (MNXM61647) [side 1] + phosphate (MNXM9) [side 1] = ATP (MNXM3) [side 1] + L-methionyl-L-alanine (MNXM61647) [side 2] + H2O (WATER) [side 1]
Mass and charge balanced. Transport between compartments.
Compounds:
- H(+) (MNXM1; mnx:PROTON), H, charge 1, SMILES [H+]
- ADP (MNXM40333; chebi:456216), C10H12N5O10P2, charge -3, SMILES NC1=NC=NC2=C1N=CN2[C@@H]1O[C@H](COP(=O)([O-])OP(=O)([O-])[O-])[C@@H](O)[C@H]1O
- L-methionyl-L-alanine (MNXM61647; chebi:74394), C8H16N2O3S, charge 0, SMILES CSCC[C@H]([NH3+])C(=O)N[C@@H](C)C(=O)[O-]
- phosphate (MNXM9; chebi:43474), HO4P, charge -2, SMILES [H]OP(=O)([O-])[O-]
- ATP (MNXM3; chebi:30616), C10H12N5O13P3, charge -4, SMILES NC1=NC=NC2=C1N=CN2[C@@H]1O[C@H](COP(=O)([O-])OP(=O)([O-])OP(=O)([O-])[O-])[C@@H](O)[C@H]1O
- H2O (WATER; mnx:WATER), H2O, charge 0, SMILES [H]O[H]
EC numbers: 3.6.3.23 (Transferred entry: 7.4.2.6)

The same reaction in each source database:
- ModelSEED rxn18647 (oligopeptide-transporting ATPase; 3.6.3.23-RXN.ce.metaexp.CPD-13390_CPD-13390; ATP phosphohydrolase (oligopeptide-importing); oligopeptide permease): H2O [inside] + ATP [inside] + met-ala [outside] = ADP [inside] + Phosphate [inside] + H+ [inside] + met-ala [inside]
- VMH METALAabc: Water [cytosol] + ATP [cytosol] + L-methionyl-L-alanine [extracellular] => h [cytosol] + ADP [cytosol] + hydrogenphosphate [cytosol] + L-methionyl-L-alanine [cytosol]
- VMH METALAabcpp: Water [cytosol] + ATP [cytosol] + L-methionyl-L-alanine [periplasm] => h [cytosol] + ADP [cytosol] + hydrogenphosphate [cytosol] + L-methionyl-L-alanine [cytosol]
